MNXR194175: reaction in the MetaNetX namespace

Reaction: 2-thiocytidine 5'-phosphate (MNXM1114810) + H(+) (MNXM1) + ADP (MNXM40333) = 2-thiocytidine (MNXM35453) + ATP (MNXM3)
Mass and charge balanced.
Compounds:
- 2-thiocytidine 5'-phosphate (MNXM1114810; chebi:149647), C9H12N3O7PS, charge -2, SMILES NC1=NC(=S)N([C@@H]2O[C@H](COP(=O)([O-])[O-])[C@@H](O)[C@H]2O)C=C1
- H(+) (MNXM1; mnx:PROTON), H, charge 1, SMILES [H+]
- ADP (MNXM40333; chebi:456216), C10H12N5O10P2, charge -3, SMILES NC1=NC=NC2=C1N=CN2[C@@H]1O[C@H](COP(=O)([O-])OP(=O)([O-])[O-])[C@@H](O)[C@H]1O
- 2-thiocytidine (MNXM35453; chebi:19780), C9H13N3O4S, charge 0, SMILES NC1=NC(=S)N([C@@H]2O[C@H](CO)[C@@H](O)[C@H]2O)C=C1
- ATP (MNXM3; chebi:30616), C10H12N5O13P3, charge -4, SMILES NC1=NC=NC2=C1N=CN2[C@@H]1O[C@H](COP(=O)([O-])OP(=O)([O-])OP(=O)([O-])[O-])[C@@H](O)[C@H]1O

The same reaction in each source database:
- Rhea 63988: 2-thiocytidine + ATP = 2-thiocytidine 5'-phosphate + ADP + H(+)
